Organism: Xanthomonas campestris pv. campestris (strain ATCC 33913 / DSM 3586 / NCPPB 528 / LMG 568 / P 25)

Member: 7-cyano-7-deazaguanine synthase, gene queC (XCC3014), UniProt Q8P6F6, EC 6.3.4.20
  7-carboxy-7-carbaguanine + NH4(+) + 2 ATP => 7-cyano-7-carbaguanine + 2 AMP + 2 diphosphate + 2 H(+) [RHEA:27982]
  7-carboxy-7-carbaguanine + ATP + H(+) => 7-carboxyadenylyl-7-carbaguanine + diphosphate [RHEA:85175]
  7-carboxyadenylyl-7-carbaguanine + NH4(+) => 7-amido-7-carbaguanine + AMP + 2 H(+) [RHEA:85179]
  7-amido-7-carbaguanine + ATP => 7-iminomethyladenylyl-7-carbaguanine + diphosphate [RHEA:85183]
  7-iminomethyladenylyl-7-carbaguanine => 7-cyano-7-carbaguanine + AMP + H(+) [RHEA:85187]
  Cofactors: Zn(2+)
  Evidence for the pathway: by sequence model

Pathway: 7-cyano-7-deazaguanine biosynthesis (purine metabolism) in Xanthomonas campestris pv. campestris (strain ATCC 33913 / DSM 3586 / NCPPB 528 / LMG 568 / P 25).
